compound 5g [PMID: 20483621]
Type: synthetic organic

Targets:
- ALK receptor tyrosine kinase [ALK] (inhibitor, inhibition; pIC50 8.0; human; PMID 20483621)
- doublecortin like kinase 1 [DCLK1] (inhibitor, inhibition; human; PMID 20483621)